Compound: 1,7-Diphospho-1-epi-valienol
KEGG compound C21206

Properties
  Formula: C7H14O11P2
  Exact mass: 336.0011
  Mol weight: 336.13

Reactions
  1-epi-Valienol 7-phosphate <=> 1,7-Diphospho-1-epi-valienol (R11245)
  1,7-Diphospho-1-epi-valienol + Nucleoside triphosphate <=> NDP-1-epi-valienol 7-phosphate + Diphosphate (R11246, EC 2.7.7.91)

Pathways
  Acarbose and validamycin biosynthesis (map00525)
  Metabolic pathways (map01100)
  Biosynthesis of secondary metabolites (map01110)

Modules
  Acarbose biosynthesis, sedoheptulopyranose-7P => acarbose (M00814)

Cross-references
  PubChem: 315431321
